Automatic matches of the figure's words to Homo sapiens gene names (unchecked): ACLY, LDHA, IDH2, SHMT1, PHGDH, IDH1, PSPH

Caption: (A) The SBP converts glucose-derived 3PG into serine and glycine, which are precursors for lipid and nucleotide biosynthesis. Serine is also involved in folate-mediated one carbon metabolism by acting as a methyl group donor for THF to methylene-THF conversion. Key enzymes in this pathway are PHGDH, PSAT, and SHMT. (B) Reductive carboxylation is an alternate pathway of glutamine metabolism in which glutamine-derived α-KG is converted to citrate through reverse TCA cycle flux. Under conditions of hypoxia or mitochondrial dysfunction (right), isocitrate dehydrogenase (IDH1 in cytosol, IDH2 in mitochondria) uses CO2 and NADPH to convert α-KG into isocitrate. Citrate produced downstream of this reaction is converted into cytosolic acetyl-CoA without passing through the conventional clockwise steps of the TCA cycle. Acetyl-CoA generated by this pathway can function as a precursor for fatty acid synthesis. α-KGDH, α–KG dehydrogenase.
Paper: Fueling Immunity: Insights into Metabolism and Lymphocyte Function. Erika L. Pearce, et al. Science. ;342(6155):1242454-1242454. PMC4486656, Fig. 3
Pathway figure: Fueling Immunity: Insights into Metabolism and Lymphocyte Function
